PTGIS: innate immunity interactions
Curated in InnateDB. Organism: Homo sapiens.

PTGS2 physically associates with PTGIS (physical association). fluorescent resonance energy transfer, fibroblast, kidney, PMID 21035466